Pathway figure: Transcriptional regulation and the pathway of RNA polymerase II transcription
Paper: Transcriptional regulation. Meeting on Regulatory Mechanisms in Eukaryotic Transcription. Steven Hahn. EMBO Rep. 2008 Jul;9(7):612-616. PMC2530034, F1
Automatic matches of the figure's words to Homo sapiens gene names (unchecked): CDK9, POLL, POLI, CTD, CDK7

Caption: Transcriptional regulation and the pathway of RNA polymerase II transcription. Signalling pathways activate gene-specific transcription factors that bind to gene-regulatory regions. Distant factors can interact with more proximal factors through DNA looping. These gene-specific factors can recruit chromatin-modifying factors, as well as transcriptional coactivator complexes, to the vicinity of the transcription start sites. The coactivators function to recruit, and possibly to stimulate, the activity of the transcription pre-initiation complex (PIC). PIC assembly can be modulated by the repressors Mot1 and negative cofactor 2 (NC2). On initiation of transcription, the RNA polymerase II (Pol II) carboxy-terminal domain (CTD) is phosphorylated at Ser 5 by cyclin-dependent kinase 7 (CDK7). Transcription elongation in higher eukaryotes is often blocked by the action of negative elongation factor (NELF) and 5,6-dichloro-1-β-D-ribofuranosylbenzimidazole (DRB) sensitivity-inducing factor DSIF (Spt4/5) to generate a paused polymerase. This block is overcome by the action of CDK9, which phosphorylates the Pol II CTD at Ser 2, as well as at NELF and DSIF. The elongating Pol II with the CTD phosphorylated at Ser 2 and Ser 5 recruits factors that are involved in chromatin modification, transcription elongation, messenger RNA (mRNA) processing, mRNA transport and termination. Chromatin-modifying factors that are associated with the transcription–elongation complex function ahead of Pol II to generate a chromatin state that is permissive for transcription, and a more repressive state after the passage of Pol II to prevent cryptic initiation. Long-range chromatin interactions, for example between insulator elements, isolate chromatin domains to prevent the spread of regulatory signals and probably also function in other aspects of gene regulation.
